Organism: Escherichia coli K-12 MG1655
EC: 2.7.8.37
General function: organic phosphonate transport
Specific function: Together with PhnH, PhnI and PhnL is required for the transfer of the ribose triphosphate moiety from ATP to methyl phosphonate.

Pathways:
methylphosphonate degradation I (PW002065); Phosphonate and phosphinate metabolism (ec00440)

Metabolites:
Adenine; Adenosine triphosphate; alpha-D-Ribose 1-methylphosphonate 5-triphosphate; Methylphosphonate

Gene Ontology:
Function: organic phosphonate catabolic process; organic phosphonate transport; transferase activity

Protein: Alpha-D-ribose 1-methylphosphonate 5-triphosphate synthase subunit PhnG (phnG, b4101, UniProt P16685)